Organism: Homo sapiens

Complexes listed under this subunit:
1. apolipoprotein B mRNA editing enzyme complex: [this subunit], APOBEC3G, A1CF [Compleat; PMID 17121840, 10781591]
2. [this subunit] x2 [PDB, hu.MAP2; PDB:8vud, PDB:5zvb, PDB:5w2m, PDB:5hx5, PDB:3wus, PDB:5hx4, PDB:4iou, PDB:4j4j]

Subunit: APOBEC3F